Reaction: 2-tetradec-7-enoyl-sn-glycerol 3-phosphate (MNXM5490) + tetradecenoic acid (MNXM83847) = 1,2-ditetradec-7-enoyl-sn-glycerol 3-phosphate (MNXM90512) + H2O (WATER)
Not balanced or not checked.
Compounds:
- 2-tetradec-7-enoyl-sn-glycerol 3-phosphate (MNXM5490; biggM:2tdec7eg3p)
- tetradecenoic acid (MNXM83847; chebi:36004), CHO2*, charge 0, SMILES [*]C(=O)O
- 1,2-ditetradec-7-enoyl-sn-glycerol 3-phosphate (MNXM90512; biggM:pa141), C31H56O8P, charge -1, SMILES CCCCCCC=CCCCCCC(=O)OCC(COP(=O)([O-])O)OC(=O)CCCCCC=CCCCCCC
- H2O (WATER; mnx:WATER), H2O, charge 0, SMILES [H]O[H]

The same reaction in each source database:
- ModelSEED: H2O + 1,2-ditetradec-7-enoyl-sn-glycerol 3-phosphate = H+ + tetradecenoate + 2-tetradec-7-enoyl-sn-glycerol 3-phosphate

Names: Phospholipase A1 (phosphatidate, n-C14:1) (periplasm); PLIPA1A141pp; Phospholipase A1 (phosphatidate, n-C14:1); phospholipase A1
EC numbers: 3.1.1.32 (phospholipase A1)
Source identifiers: ModelSEED rxn09125
MetaNetX MNXR135945
